Kinetic measurements of one enzymatic reaction
Arabidopsis thaliana: 22alpha-hydroxysteroid 23-monooxygenase (EC 1.14.14.147), CYP90D1 (Q94IA6). Source: C-23 hydroxylation by Arabidopsis CYP90C1 and CYP90D1 reveals a novel shortcut in brassinosteroid biosynthesis (PMID 17138693).
  - forward direction
Arabidopsis thaliana: 22alpha-hydroxysteroid 23-monooxygenase (EC 1.14.14.147), CYP90C1 (Q9M066). Source: C-23 hydroxylation by Arabidopsis CYP90C1 and CYP90D1 reveals a novel shortcut in brassinosteroid biosynthesis (PMID 17138693).
  - forward direction

Reaction: H+ + NADPH + O2 + (22S)-22-Hydroxycampest-4-en-3-one <-> H2O + NADP+ + (22R,23R)-22,23-Dihydroxycampest-4-en-3-one (SABIO-RK)